Pathway figure: Schematic representation summarizing the main extrinsic (cell–cell contact and growth factors) signals that regulate the Hippo-YAP (Yes-associated protein) pathway
Paper: Hippo Pathway and YAP Signaling Alterations in Squamous Cancer of the Head and Neck. Karla Santos-de-Frutos, et al. J Clin Med. 2019 Dec;8(12):2131. PMC6947155, F1
Possible Homo sapiens genes, matched automatically to the figure's text: EGFR, PDK1, MST1, LPA, LATS1, LATS2
Possible Mus musculus genes, matched automatically to the figure's text: Egfr, Pdk1, Mst1, Lats1, Lats2

Caption: Schematic representation summarizing the main extrinsic (cell–cell contact and growth factors) signals that regulate the Hippo-YAP (Yes-associated protein) pathway. The Hippo-YAP pathway works as a cellular switch. Cell–cell contact promotes the activation of the MST/LATS (mammalian STE20-like protein kinase/large tumor suppressor kinase) core Hippo kinases by different signaling complexes that typically act as scaffolds promoting their phosphorylation. In turn, activated LATS phosphorylates YAP, which is then targeted to ubiquitin mediated proteosomal degradation or to cytosolic sequestration by binding to 14-3-3 protein, thus preventing its nuclear translocation and switching off the expression of its target genes. In the absence of cell–cell contact or in the presence of growth signals, the components of the Hippo core complex are not active. Non-phosphorylated YAP can translocate to the cytosol binding to TEAD (TEA domain transcription factor) family transcription factors (among others) and switching on the expression of genes involved in cell proliferation, survival and migration.
